A lipid-related gene of Mus musculus (LIPID MAPS Proteome Database).

GO function: inositol bisphosphate phosphatase activity (ISO); inositol trisphosphate phosphatase activity (ISO); phosphatidylinositol-3,4,5-trisphosphate 5-phosphatase activity (IEA)
GO process: cellular response to epidermal growth factor stimulus (IEA); cellular response to insulin stimulus (IEA); cellular response to tumor necrosis factor (IEA); glucose homeostasis (IMP); inositol phosphate dephosphorylation (ISA); in utero embryonic development (IMP); negative regulation by host of viral transcription (IEA); negative regulation of calcium ion transport (IEA); negative regulation of glucose transport (IEA); negative regulation of glycogen biosynthetic process (IEA); negative regulation of insulin receptor signaling pathway (IEA); negative regulation of MAP kinase activity (IEA); negative regulation of peptidyl-serine phosphorylation (IMP); negative regulation of peptidyl-threonine phosphorylation (IEA); negative regulation of protein kinase B signaling (IEA); negative regulation of protein targeting to membrane (IEA); negative regulation of single stranded viral RNA replication via double stranded DNA intermediate (IEA); negative regulation of stress fiber assembly (IEA); phosphatidylinositol dephosphorylation (ISA); response to insulin (IMP); ruffle assembly (IEA)
GO component: cytosol (IEA); endoplasmic reticulum (ISA); membrane (ISA); neuron projection (IEA); nucleus (IEA); perinuclear region of cytoplasm (IEA); ruffle (ISA); ruffle membrane (IEA); trans-Golgi network (IEA)
Domains: Endonuclease/exonuclease/phosphatase; Inositol polyphosphate-related phosphatase

Together, these records describe Inpp5k, inositol polyphosphate 5-phosphatase K (Mus musculus).